The MyD88 and TRIF signaling pathways and downstream responses by the protein-based adjuvants rSIP and FLH in APCs
Surface immunogenic protein from Streptococcus agalactiae and Fissurella latimarginata hemocyanin are TLR4 ligands and activate MyD88- and TRIF dependent signaling pathways. Diego A. Díaz-Dinamarca, et al. Front Immunol. 2023;14(6):1186188. PMC10544979, F8

Modulation of the MyD88 and TRIF signaling pathways and downstream responses by the protein-based adjuvants rSIP and FLH in APCs. (A) FLH interacts with mannose receptors and activates the TLR4 signaling pathway, which recruits MyD88 and TRIF. FLH activates NF-kB and IRF. MyD88 recruitment is involved in the expression of the IL-6, CD80, IFIT-1, and CD86 mRNAs, while TRIF is involved in the expression of IL-6 and IP-10. Regarding the secretion of cytokines, only TRIF is involved in the secretion of IL-6 and IP-10. FLH then promotes OVA cross-presentation, and its effect is dependent on MyD88 and TRIF. (B) rSIP activates the TLR4 signaling pathway, which recruits MyD88 and TRIF. rSIP activates NF-kB and IRF. MyD88 recruitment is involved in expression of the IL-6, COX-2, CD80, IFIT-1, and CD86 mRNAs, while TRIF is involved in the expression of IL-6, COX-2, and IP-10. Regarding the secretion of cytokines, both MyD88 and TRIF are involved in the secretion of IL-6 and IP-10. rSIP then promotes OVA cross-presentation, and its effect is dependent on MyD88 and TRIF.

Automatic matches of the figure's words to Homo sapiens gene names (unchecked): TLR4, MYD88, CD80, CD86, APC
